Glycerol kinase (GLPK, UniProt Q9M8L4)

Organism: Arabidopsis thaliana
EC: 2.7.1.30

Function
Glycerol kinase is an enzyme in the cytosol that catalyzes a reaction in the triacylglycerol degradation pathway whereby glycerol is converted into glycerol 3-phosphate.

Reactions catalysed
Glycerol + Adenosine triphosphate <=> Glycerol 3-phosphate + Hydrogen Ion + Adenosine diphosphate